One subsystem of Published model iCB925, a genome-scale metabolic model of an organism that the file does not name: 1 reaction and 2 genes.
The model file names no subsystems; reactions are grouped by the subsystem or pathway that their identifiers have in BiGG, VMH, KEGG or MetaCyc, so a group may be only a fragment of its pathway.

1. DOFCAH
   5dxy5fluroctdn + h2o + 3 h => 5dxy5fluor + nh4  (cytoplasm)
   Genes: Cbei_3128 or Cbei_3434

Subsystem: Xenobiotics metabolism